albendazole monooxygenase
EC 1.14.13.32
Class: Oxidoreductases > Acting on paired donors, with incorporation or reduction of molecular oxygen > With NADH or NADPH as one donor, and incorporation of one atom of oxygen into the other donor
Systematic name: albendazole,NADPH:oxygen oxidoreductase (sulfoxide-forming)
Also called: albendazole oxidase (misleading); albendazole sulfoxidase (ambiguous); FMO3 (gene name); albendazole monooxygenase (flavin-containing)

[Reaction]
  albendazole + NADPH + H+ + O2 = albendazole S-oxide + NADP+ + H2O

[Reactions in KEGG]
  Albendazole + Oxygen + NADPH + H+ <=> Albendazole S-oxide + NADP+ + H2O (R03712)

[Substrates]
  albendazole; NADPH; H+; O2

[Products]
  albendazole S-oxide; NADP+; H2O

[Comment]
  A microsomal flavin-containing monooxygenase. A similar conversion is also carried out by some microsomal cytochrome P-450 enzymes [EC 1.14.14.73, albendazole monooxygenase (sulfoxide-forming)]. It is estimated that cytochrome P-450s are responsible for 70% of the activity.

[Orthologs]
  cytochrome P450 family 3 subfamily A4 (CYP3A4, K17689): human CYP3A4

[History]
  EC 1.14.13.32 created 1989, modified 2018

[References]
  Fargetton X et al. Sulfoxidation of albendazole by a cytochrome P450-independent monooxygenase from rat liver microsomes. Vet Res Commun 10:317-24 (1986) PMID:3739217
  Moroni P et al. Chiral sulfoxidation of albendazole by the flavin adenine dinucleotide-containing and cytochrome P450-dependent monooxygenases from rat liver microsomes. Drug Metab Dispos 23:160-5 (1995) PMID:7736906
  Rawden HC et al. Relative contribution of cytochromes P-450 and flavin-containing monoxygenases to the metabolism of albendazole by human liver microsomes. Br J Clin Pharmacol 49:313-22 (2000) PMID:10759686
